Kinetic measurements of one enzymatic reaction
Geobacillus kaustophilus: Acting on amino acids and derivatives (EC 5.1.1), menC (Q5L1G9). Source: Evolution of enzymatic activities in the enolase superfamily: N-succinylamino acid racemase and a new pathway for the irreversible conversion of D- to L-amino acids (PMID 16584181).
  forward direction; recombinant; pH 7.9, 25 °C; concentration(N-Succinyl-L-aspartate) 0.05 M, kcat 0.071 ± 0.001 s^-1

Reaction: N-Succinyl-L-aspartate <-> N-Succinyl-D-aspartate (SABIO-RK)
MetaNetX Reaction: MNXR133998